Left side:
- protoporphyrinogen IX [protoporphyrinogen(2−)]: CHEBI:57307; formula C34H38N4O4, charge -2; SMILES C=Cc1c2[nH]c(c1C)Cc1[nH]c(c(CCC(=O)[O-])c1C)Cc1[nH]c(c(C)c1CCC(=O)[O-])Cc1[nH]c(c(C)c1C=C)C2
- 3 x menaquinone-8: CHEBI:44027; formula C51H72O2, charge 0; SMILES CC(C)=CCC/C(C)=C/CC/C(C)=C/CC/C(C)=C/CC/C(C)=C/CC/C(C)=C/CC/C(C)=C/CC/C(C)=C/CC1=C(C)C(=O)c2ccccc2C1=O
Right side:
- protoporphyrin IX [protoporphyrin(2−)]: CHEBI:57306; formula C34H32N4O4, charge -2; SMILES C=CC1=C(C)c2cc3[nH]c(cc4nc(cc5[nH]c(cc1n2)c(C)c5CCC(=O)[O-])C(CCC(=O)[O-])=C4C)c(C)c3C=C
- 3 x menaquinol-8: CHEBI:61684; formula C51H74O2, charge 0; SMILES CC(C)=CCC/C(C)=C/CC/C(C)=C/CC/C(C)=C/CC/C(C)=C/CC/C(C)=C/CC/C(C)=C/CC/C(C)=C/Cc1c(C)c(O)c2ccccc2c1O
Reaction SMILES (left to right): C=CC1=C2CC3=C(C)C(C=C)=C(CC4=C(C)C(CCC(=O)[O-])=C(CC5=C(CCC(=O)[O-])C(C)=C(CC(=C1C)N2)N5)N4)N3.CC(C)=CCC/C(C)=C/CC/C(C)=C/CC/C(C)=C/CC/C(C)=C/CC/C(C)=C/CC/C(C)=C/CC/C(C)=C/C/C1=C(\C)C(=O)C2=CC=CC=C2C1=O.CC(C)=CCC/C(C)=C/CC/C(C)=C/CC/C(C)=C/CC/C(C)=C/CC/C(C)=C/CC/C(C)=C/CC/C(C)=C/C/C1=C(\C)C(=O)C2=CC=CC=C2C1=O.CC(C)=CCC/C(C)=C/CC/C(C)=C/CC/C(C)=C/CC/C(C)=C/CC/C(C)=C/CC/C(C)=C/CC/C(C)=C/C/C1=C(\C)C(=O)C2=CC=CC=C2C1=O>>C=CC1=C(C)C2=N/C1=C\C1=C(C)C(CCC(=O)[O-])=C(/C=C3\N=C(/C=C4\N/C(=C\2)C(C=C)=C4C)C(C)=C3CCC(=O)[O-])N1.CC(C)=CCC/C(C)=C/CC/C(C)=C/CC/C(C)=C/CC/C(C)=C/CC/C(C)=C/CC/C(C)=C/CC/C(C)=C/CC1=C(O)C2=CC=CC=C2C(O)=C1C.CC(C)=CCC/C(C)=C/CC/C(C)=C/CC/C(C)=C/CC/C(C)=C/CC/C(C)=C/CC/C(C)=C/CC/C(C)=C/CC1=C(O)C2=CC=CC=C2C(O)=C1C.CC(C)=CCC/C(C)=C/CC/C(C)=C/CC/C(C)=C/CC/C(C)=C/CC/C(C)=C/CC/C(C)=C/CC/C(C)=C/CC1=C(O)C2=CC=CC=C2C(O)=C1C
Status: approved, chemically balanced.

Literature: PMID:788792, PMID:20484676, PMID:318855

These participants make up RHEA:30575: protoporphyrinogen IX + 3 menaquinone-8 = protoporphyrin IX + 3 menaquinol-8
